Ligand: BI-6901
Type: synthetic organic

Targets:
CCR10 [CCR10] (antagonist, selective; pIC50 9.0; human; PMID 27692854)
CCR10 [Ccr10] (antagonist; pIC50 7.6; mouse; PMID 27692854)